Curated chemical-gene interactions, Comparative Toxicogenomics Database
Organism: Homo sapiens

The compound results in increased expression of mRNA:
- ABCG1, ACP3, ADAM12, ADAMTS15, ADAMTS8, ADGRG1, ADRB2, ADTRP, GPAT3, AGT, AHNAK2, AK5, AKAP12, ALDH1L2, ALPK2, ANG, ANGPTL4, ANPEP, ANXA3, AP1S3, AQP3, ARL4C, ASNS, ASS1, ATF5, BDKRB2, BEND6, BMERB1, BNIP3, CA12, CA13, CADM1, CALN1, CAMK2N1, CARD16, CBS, CCPG1, CD24, CD44, CD55, CD59, CD9, CDH13, CEACAM1, CEBPB, CEBPD, CEBPG, CH25H, CHAC1, CHI3L1, CHRNA3, CLDN1, CLDN11, CLEC2B, CLIC5, CLIP4, CLMN, CLSTN2, CMKLR2, CNIH3, COL15A1, COL5A3, COLEC12, CORO2B, CPT1A, CRHBP, CSTA, CTH, CXCL2, CXCL6, CXCL8, CYGB, CYP1A1, CYP1B1, CYTL1, DCLK1, DDIT3, DDIT4, UTP25, DIRAS2, DNER, DOCK2, DSG2, DTX3L, EIF5A2, ENO2, ENPP4, ENPP5, EREG, F13A1, FADS3, RETREG1, FAM241A, FAM43A, FBXL16, FBXL21P, FERMT1, FGF18, FMN2, FOSL1, GAL, GALNT12, GAP43, GAS7, GCH1, GDF15, GDF5, GEM, GPNMB, GPR68, GPT2, GREM1, GREM2, GRIA1, HMGA1, HS3ST1, HS6ST2, HSPB8, HTATIP2, HTR2B, ICAM1, IFIT2, IFIT3, IFITM1, IGFBP3, IL11, IL20RB, INHBE, INSYN2A, IRAK2, ITGA11, ITPR3, KCNE4, KCTD16, KIF21A, KLF4, L1CAM, LACC1, LAMP3, LGALS3, LIF, LIMS3, LINC00662, LINC00968, LMO2, LPAR5, LPL, LRRC15, LURAP1L, LY96 (PMID 26705709)
- MEDAG, MIR155HG, MIR210HG, MMP1, MT1E, MT1F, MT1H, MT1HL1, MT1X, MT2A, NCEH1, NEAT1, NETO1, NHSL1, NPAS2, NPTX1, NQO1, NTN4, NUPR1, PAPPA2, PCDH8, PCK2, PDZRN4, PECAM1, PENK, PLA2G4A, PLAUR, PSAT1, PSPH, PTGS1, PTGS2, PTHLH, PTPRM, PTPRO, PXK, RAB29, RCAN2, RGL1, RGS17, RGS20, RHPN2, RIMS3, RORA, RPS6KA2, RRAGD, S100P, SAMHD1, SARS1, SCG5, SECTM1, SEL1L3, SLC12A8, SLC16A3, SLC16A7, SLC17A5, SLC1A1, SLC1A4, SLC1A5, SLC22A15, SLC2A11, SLC35E4, SLC37A1, SLC38A1, SLC3A2, SLC41A2, SLC6A15, SLC7A1, SLC7A11, SLC7A14, SLC7A3, SLC7A5, SLFN5, SNTB1, SORL1, SP100, SPOCD1, SPOCK1, SQOR, SQSTM1, SRPX, SSH1, STC1, STC2, STEAP3, STEAP4, STMN2, SYNE3, SYNGR2, TAC1, TAP1, TAP2, TCERG1L, TENM4, TFAP2C, TFPI2, TGFBR3, THBS1, THBS2, TIPARP, TM4SF18, TMCC3, TMEM132B, TNFSF15, TPD52, TRIB3, TTC29, TTC39B, TTC39C, UTS2B, VDR, VEGFA, VEGFC, VLDLR, WARS1, WDSUB1, WFDC1, XPOT (PMID 26705709)
- CYP1A2, CYP3A4, DIO1, GSTM1 (PMID 19270788)
- MUC5AC, MUC5B, NOX4 (PMID 31622892)
- PPARG (PMID 30903904)

The compound results in decreased expression of mRNA:
- ABCA6, ABCA8, ACTA2, ADAM22, ADAMTSL1, ADGRG2, AKAP5, AMOT, APELA, ARHGAP28, ARHGDIB, ARHGEF26, ASPM, BCL11A, BMP6, BPI, C18orf54, C1QTNF4, C1R, ECRG4, CALD1, CAPN6, CCDC18, CCDC85A, CCDC88A, CGNL1, CLP1, CNTN1, COL14A1, COL3A1, CRYAB, CRYM, CSRNP3, CTSK, DCX, DGKI, DMP1, ECSCR, EGR3, EMCN, ENTPD1, EPHA4, ERG, FGF14, GBP1, GPM6B, GPR137C, GRIN3A, GUCY1A1, GUCY1B1, GZMA, ID1, IGF1, ITM2A, JAG1, JAM2, KIAA1755, KIF11, KRT17, LAMA2, LAMA4, LAMP5, LINC00645, LRRC3B, MAMDC2, MAP2K6, MEOX2, MGP, MIA, NASP, NDST3, NDST4, NFIA, NRGN, NUSAP1, OGN, OSR2, PCDH20, PCLAF, PCSK9, PDE1A, PDE3A, PDE7B, PLCB4, PLP1, PRR4, PRSS35, PTGFR, PTN, RAB27B, RGCC, RGS4, RGS5, RPE65, SCN2B, SCN4B, SEMA3E, SLA, SLAIN1, SOSTDC1, SPARCL1, SPP1, ST6GAL2, STXBP6, TEK, TFAP2B, THEMIS, TLL2, TMT1A, TNC, TNN, TRIL, TRPA1, TXNIP, UNC5C, VMO1 (PMID 26705709)
- CMTM7 (PMID 33969458)
- DIO2 (PMID 26004626)

The compound results in increased activity of protein:
- CASP3, CASP9 (PMID 23124135)
- NR1I2 (PMID 25680588)

The compound results in increased expression of protein:
- CXCL8, MUC5AC, MUC5B (PMID 31622892)

The compound affects the localization of protein:
- PRKCA, PRKCE, PRKCZ (PMID 15475174)

The compound metabolite results in decreased expression of mRNA:
- DIO2 (PMID 26004626)

The compound results in increased mutagenesis of:
- PIGA (PMID 39515574)

The compound metabolite binds to protein:
- PPARG (PMID 25314719)

The compound results in decreased expression of protein:
- TJP1 (PMID 31622892)

Interactions in context:
- the compound binds to and results in decreased activity of AR protein (PMID 16601080, 23398518)
- the compound inhibits the reaction [Dihydrotestosterone results in increased activity of AR protein] (PMID 19672399)
- the compound inhibits the reaction [AREG protein results in increased phosphorylation of EGFR protein] (PMID 39668266)
- [CYP2B6 protein results in increased activity of the compound] which results in increased mutagenesis of PIGA (PMID 39515574)
- CYP2B6 protein results in increased metabolism of the compound (PMID 22738989)
- the compound inhibits the reaction [[DIO2 protein results in increased metabolism of Thyroxine] which results in increased chemical synthesis of Triiodothyronine] (PMID 26004626)
- the compound metabolite inhibits the reaction [[DIO2 protein results in increased metabolism of Thyroxine] which results in increased chemical synthesis of Triiodothyronine] (PMID 26004626)
- the compound metabolite results in decreased activity of and results in increased degradation of DIO2 protein (PMID 26004626)
- the compound results in decreased activity of and results in increased degradation of DIO2 protein (PMID 26004626)
- benzyloxycarbonylleucyl-leucyl-leucine aldehyde inhibits the reaction [the compound results in decreased activity of DIO2 protein] (PMID 26004626)
- [Cycloheximide co-treated with benzyloxycarbonylleucyl-leucyl-leucine aldehyde] inhibits the reaction [the compound metabolite results in decreased activity of DIO2 protein] (PMID 26004626)
- Cycloheximide promotes the reaction [benzyloxycarbonylleucyl-leucyl-leucine aldehyde inhibits the reaction [the compound results in decreased activity of DIO2 protein]] (PMID 26004626)
- the compound inhibits the reaction [EGF protein binds to EGFR protein] (PMID 39668266)
- the compound inhibits the reaction [EGF protein results in increased phosphorylation of EGFR protein] (PMID 39668266)
- the compound analog binds to and results in increased activity of ESR1 protein (PMID 23603053)
- the compound binds to and results in increased activity of ESR1 protein (PMID 23398518)
- the compound inhibits the reaction [Estradiol results in increased activity of ESR1 protein] (PMID 19672399)
- the compound inhibits the reaction [Estradiol results in increased activity of ESR2 protein] (PMID 19672399)
- the compound analog inhibits the reaction [Estradiol analog binds to GPER1 protein] (PMID 29790728)
- [2,2',4,4'-tetrabromodiphenyl ether co-treated with the compound co-treated with pentabrominated diphenyl ether 100 co-treated with hexabrominated diphenyl ether 153 co-treated with hexabromodiphenyl ether 154] results in increased activity of NR1I2 protein (PMID 25680588)
- the compound inhibits the reaction [Hydrocortisone results in increased activity of NR3C1 protein] (PMID 19672399)
- the compound binds to and results in decreased activity of PGR protein (PMID 16601080, 23398518)
- [Industrial Waste results in increased abundance of the compound] which results in increased expression of SERPINA7 protein (PMID 31454572)

Effects on cell and tissue processes:
- the compound analog results in increased cAMP biosynthetic process, in Breast, Cell Line, Tumor (PMID 29790728)
- 4-(6-bromo-1,3-benzodioxol-5-yl)-3a,4,5,9b-3H-cyclopenta(c)quinoline inhibits the reaction [the compound analog results in increased cAMP biosynthetic process], in Breast, Cell Line, Tumor (PMID 29790728)
- the compound results in decreased cell migration, in Neural Crest, Cells, Cultured (PMID 33969458)
- the compound analog results in decreased cell population proliferation, in Lung, Cell Line, Tumor (PMID 24451063)
- [[Endocrine Disruptors results in increased abundance of the compound] which affects cholesterol homeostasis] which results in increased abundance of Cholesterol, in Blood (PMID 34425642)
- the compound inhibits the reaction [AREG protein results in increased DNA biosynthetic process], in HaCaT Cells (PMID 39668266)
- the compound affects hormone metabolic process, in Serum (PMID 23333513)
- 1-aminobenzotriazole inhibits the reaction [the compound results in increased micronucleus organization], in Liver, Cell Line, Tumor (PMID 39515574)
- the compound results in increased micronucleus organization, in Liver, Cell Line, Tumor (PMID 39515574)
- [bisphenol A co-treated with the compound] results in increased micronucleus organization, in Hep G2 Cells (PMID 39515574)
- CYP2B6 protein promotes the reaction [the compound results in increased micronucleus organization], in Hep G2 Cells (PMID 39515574)
- the compound results in increased negative regulation of transferase activity, in Chorion, Cell Line, Tumor (PMID 29331935)
- [the compound results in increased negative regulation of transferase activity] which results in decreased sulfation, in Chorion, Cell Line, Tumor (PMID 29331935)
- [[the compound results in increased negative regulation of transferase activity] which results in decreased sulfation] which results in decreased chemical synthesis of 3,3'-diiodothyronine-4-sulfate, in Chorion, Cell Line, Tumor (PMID 29331935)
- the compound results in decreased oligodendrocyte differentiation, in Fetus, Neural Stem Cells, Cells, Cultured (PMID 33969458)
- the compound results in increased pH reduction, in A549 Cells (PMID 31622892)
- the compound results in increased pH reduction, in Respiratory Mucosa, Epithelial Cells, Cells, Cultured (PMID 31622892)
- the compound results in increased positive regulation of cell death, in Trophoblasts (PMID 30202865)
- the compound results in increased positive regulation of fat cell differentiation, in Adipocytes, Cells, Cultured (PMID 30903904)
- the compound results in increased positive regulation of intrinsic apoptotic signaling pathway by p53 class mediator, in Astrocytes, Cell Line, Tumor (PMID 15475174)
- the compound results in increased positive regulation of sequestering of triglyceride, in Adipocytes, Cells, Cultured (PMID 30903904)
- [Halogenated Diphenyl Ethers results in increased abundance of the compound] which results in increased positive regulation of telomere maintenance via telomere lengthening, in Fetal Blood, Telomere (PMID 34193151)
- [[Environmental Pollutants results in increased abundance of the compound] which affects regulation of thyroid hormone generation] which affects the expression of TSHB protein, in Fetal Blood (PMID 25965908)
- the compound affects thyroid hormone metabolic process, in Serum (PMID 22759492)
- the compound results in increased transepithelial transport, in A549 Cells (PMID 31622892)
- the compound results in increased transepithelial transport, in Respiratory Mucosa, Epithelial Cells, Cells, Cultured (PMID 31622892)
- Acetylcysteine inhibits the reaction [the compound results in increased transepithelial transport], in A549 Cells (PMID 31622892)
- the compound analog results in increased wound healing, spreading of cells, in Breast, Cell Line, Tumor (PMID 29790728)
- 4-(6-bromo-1,3-benzodioxol-5-yl)-3a,4,5,9b-3H-cyclopenta(c)quinoline inhibits the reaction [the compound analog results in increased wound healing, spreading of cells], in Breast, Cell Line, Tumor (PMID 29790728)

Compound: 2,2',4,4',5-brominated diphenyl ether (MeSH C477694)
